Relations of Homo sapiens KCNK7 in HumanCyc, through Pathway Commons
The pairs below are inferred automatically from reactions and complexes. Any citations are for those, not for the pair itself.

KCNK7 catalyses a step that follows the step catalysed by SLC24A1.
KCNK7 catalyses a step that precedes the step catalysed by SLC24A1.
KCNK7 controls transport of the chemical potassium(1+) [PMID 9023774, 9230439, 9452476, 9831708, 10025409, 10219239 and 51 more].